Relations of Homo sapiens ITGB3BP in Comparative Toxicogenomics Database, through Pathway Commons
Pathway Commons computed the links between genes from records about chemicals. Many just mean that two genes share a chemical or a treatment in the cited papers.

ITGB3BP has its state changed by ADIPOQ [PMID 19081562, 29389661]; AKR1C3 [PMID 19010312, 20036328, 29389661]; BMP15 [PMID 22366471, 29389661]; BMP2 [PMID 23313114, 29389661]; CGA [PMID 19501113, 20378682, 22451503, 29389661]; CGB3 [PMID 8263139, 18191855, 19368227, 20130263, 22429990, 22461451 and 2 more]; CGB5 [PMID 8263139, 18191855, 19368227, 20130263, 22429990, 22461451 and 2 more]; CGB8 [PMID 8263139, 18191855, 19368227, 20130263, 22429990, 22461451 and 2 more]; COMT [PMID 15288375, 29389661]; CYP19A1 [PMID 9435150, 16024248, 16030167, 16054388, 16569475, 21259292 and 4 more]; CYP1A1 [PMID 29389661, 31374317]; CYP2C19 [PMID 9714305, 29389661]; ESR1 [PMID 16061840, 29389661]; ESRRA [PMID 20351196, 29389661]; FGF8 [PMID 29389661]; FGF9 [PMID 22798350, 29389661]; FSHB [PMID 8263139, 17028438, 18535249, 19081562, 19501113, 22067323 and 12 more]; GDF9 [PMID 22366471, 29389661]; HSD17B1 [PMID 16054388, 18855374, 29389661]; HSD17B12 [PMID 16166196, 17280614, 17641292, 29389661]; HSD17B2 [PMID 16054388, 29389661]; HSD17B4 [PMID 16054388, 29389661]; HSD17B7 [PMID 16054388, 29389661]; IGF1 [PMID 17656051, 19081562, 21239528, 21315524, 22798350, 23152920 and 2 more]; IGF2 [PMID 24055520, 29389661].
ITGB3BP has its state changed by LHB [PMID 8263139, 19394185, 23433069, 29389661]; NAMPT [PMID 23315983, 29389661]; PRL [PMID 2943108, 12650681, 29389661]; SULT1E1 [PMID 29389661]; TGFB1 [PMID 18635743, 29389661]; TNF [PMID 16030167, 29389661].
ITGB3BP is affected by (-)-epigallocatechin 3-gallate [PMID 22079256]; 17beta-estradiol [PMID 29389661]; 17beta-hydroxy-17-methylestra-4,9,11-trien-3-one [PMID 28751236]; 2,3,7,8-tetrachlorodibenzodioxine [PMID 20702594, 21570461, 22574217]; 2,3-dimethoxynaphthalene-1,4-dione [PMID 17547211]; Arsenic Trioxide [PMID 17547211]; Dasatinib [PMID 20579391]; Enterolactone [PMID 19167446]; FR900359 [PMID 37730182]; Mercury [PMID 17547211]; Resveratrol [PMID 19167446]; Vitamin E [PMID 19244175]; aflatoxin B1 [PMID 27153756]; aflatoxin M1 [PMID 30928695]; all-trans-retinoic acid [PMID 33167477]; antimony(0) [PMID 17547211]; benzo[a]pyrene diol epoxide I [PMID 20382639]; bisphenol A [PMID 28751236, 29275510, 29389661]; cadmium atom [PMID 17547211]; cadmium dichloride [PMID 17547211, 33453195]; chromium atom [PMID 17547211]; cisplatin [PMID 27392435]; copper(II) sulfate [PMID 19549813]; coumestrol [PMID 19167446]; cyclosporin A [PMID 20106945, 25562108].
ITGB3BP is affected by cyproterone acetate [PMID 28751236]; dicrotophos [PMID 28302478]; dipotassium bis[mu-tartrato(4-)]diantimonate(2-) trihydrate [PMID 17547211]; irinotecan [PMID 15956246]; methyl methanesulfonate [PMID 23649840]; nickel dichloride [PMID 17547211]; piroxicam [PMID 21858171]; potassium chromate [PMID 22079256]; potassium dichromate [PMID 17547211]; propanal [PMID 26079696]; quercetin [PMID 21632981]; simvastatin [PMID 17428261]; sunitinib [PMID 31533062]; temozolomide [PMID 31758290]; troglitazone [PMID 19140230]; urethane [PMID 28818685]; valproic acid [PMID 25979313, 29154799]; vorinostat [PMID 27188386].
ITGB3BP is in a complex with AR; ESR1.